SLC1A3: pathway-derived functional interactions
Reactome functional interaction network. Organism: Homo sapiens.

SLC1A3 is acted on by [expression control] SP3, USF1, USF2.
SLC1A3 is inhibited by (-) [inhibition] ARL6IP5.